Drp1-Zip1 Interaction Regulates Mitochondrial Quality Surveillance System.
Source: Biofactoid, through Pathway Commons. Organism: Homo sapiens.
The pairs below are inferred automatically from reactions and complexes. Any citations are for those, not for the pair itself.

Relations between its molecules:
Found in complexes with one another: MCU, SLC39A1.

Genes (2): MCU, SLC39A1